A KEGG ortholog group

Pathways
- MAPK signaling pathway - plant (map04016)
- Plant-pathogen interaction (map04626)

Functional classification
- KEGG Orthology (KO) > Brite Hierarchies > Protein families: genetic information processing > Transcription factors
- Transcription factors > Eukaryotic type > Other transcription factors > WRKY

Name of this ortholog: WRKY transcription factor 22
KEGG ortholog K13425
Symbol: WRKY22

Genes in model organisms
- Arabidopsis thaliana (thale cress): WRKY22
- Oryza sativa japonica (Japanese rice): 112939299, 4326683, 4328953, 9267508

References
- Eulgem T et al. The WRKY superfamily of plant transcription factors. Trends Plant Sci 5:199-206 (2000) PMID:10785665
- Hsu FC et al. Submergence confers immunity mediated by the WRKY22 transcription factor in Arabidopsis. Plant Cell 25:2699-713 (2013) PMID:23897923
